# S-Alkyl thiosulfate
KEGG compound C02885

Properties:
- Formula: HS2O3R

Reactions:
- 3'-Phosphoadenylyl sulfate + Thiol <=> Adenosine 3',5'-bisphosphate + S-Alkyl thiosulfate (R01236, EC 2.8.2.16)

Comment:
- Generic compound in reaction hierarchy

Cross-references:
- PubChem: 5816
- ChEBI: 29289
